Curated chemical-gene interactions, Comparative Toxicogenomics Database
Organism: Sus scrofa

Effects on cell and tissue processes:
- the compound inhibits the reaction [potassium chromate(VI) results in decreased activation of protein kinase A activity], in Spermatozoa (PMID 26582256)
- [Dexamethasone co-treated with the compound co-treated with INS protein] results in increased fat cell differentiation, in Cells, Cultured (PMID 25827716)
- [Dexamethasone co-treated with the compound co-treated with INS protein] results in increased lipid droplet formation, in Cells, Cultured (PMID 25827716)
- the compound inhibits the reaction [potassium chromate(VI) results in decreased peptidyl-tyrosine phosphorylation], in Spermatozoa (PMID 26582256)

Compound: 1-Methyl-3-isobutylxanthine (MeSH D015056)
